Subunit: IL2RA
Organism: Homo sapiens

Complexes listed under this subunit:
IL2RA x2 [PDB; PDB:3nfp]
IL2RA, IL2 [PDB; PDB:1z92, PDB:7zmz]
IL2-IL2RA-IL2RB complex: IL2RA, IL2RB, IL2 [CORUM, Compleat; PMID 2303462]